# glmY

Organism: Escherichia coli K-12 MG1655
Source: sRNATarBase 3

Activated targets (1):
- glmS, L-glutamine--D-fructose-6-phosphate aminotransferase: mRNA target

Regulator gene: ncRNA
